EC 2.6.1.79: glutamate-prephenate aminotransferase (BRENDA)
Reaction: L-arogenate + 2-oxoglutarate = prephenate + L-glutamate
Class: Transferases > Transferring nitrogenous groups > Transaminases
Synonyms: aatA, aspartate aminotransferase A, AspB2, AT-C, IlvE, Pat, prephenate aminotransferase, prephenate: glutamate aminotransferase
BRENDA pathways: (S)-reticuline biosynthesis; C4 and CAM-carbon fixation; alanine metabolism; aspartate and asparagine metabolism; glutamate and glutamine metabolism; phenylalanine metabolism; tyrosine metabolism
KEGG pathways: Alanine, aspartate and glutamate metabolism; Biosynthesis of secondary metabolites; Carbon fixation in photosynthetic organisms; Isoquinoline alkaloid biosynthesis; Microbial metabolism in diverse environments; Novobiocin biosynthesis; Phenylalanine metabolism; Phenylalanine, tyrosine and tryptophan biosynthesis; Tropane, piperidine and pyridine alkaloid biosynthesis; Tyrosine metabolism; Ubiquinone and other terpenoid-quinone biosynthesis
MetaCyc pathways: (S)-reticuline biosynthesis I; 3-(4-hydroxyphenyl)pyruvate biosynthesis; 4-hydroxybenzoate biosynthesis I (eukaryotes); C4 photosynthetic carbon assimilation cycle, NAD-ME type; C4 photosynthetic carbon assimilation cycle, PEPCK type; L-alanine biosynthesis II; L-alanine degradation II (to D-lactate); L-alanine degradation III; L-alanine degradation V (oxidative Stickland reaction); L-alanine degradation VI (reductive Stickland reaction); L-asparagine degradation III (mammalian); L-aspartate biosynthesis; L-aspartate degradation I; L-glutamate degradation II; L-phenylalanine biosynthesis I; L-phenylalanine biosynthesis II; L-phenylalanine degradation II (anaerobic); L-phenylalanine degradation III; L-phenylalanine degradation IV (mammalian, via side chain); L-phenylalanine degradation VI (reductive Stickland reaction); L-tyrosine biosynthesis I; L-tyrosine biosynthesis II; L-tyrosine biosynthesis III; L-tyrosine degradation I; L-tyrosine degradation II; L-tyrosine degradation III; L-tyrosine degradation IV (to 4-methylphenol); L-tyrosine degradation V (reductive Stickland reaction); TCA cycle VIII (Chlamydia); anaerobic energy metabolism (invertebrates, cytosol); atromentin biosynthesis; malate/L-aspartate shuttle pathway; rosmarinic acid biosynthesis I

Bonner, C.A.; Jensen, R.A. Novel features of prephenate aminotransferase from cell cultures of Nicotiana silvestris (1985), Arch. Biochem. Biophys., 238, 237-246.
Organisms: Nicotiana sylvestris
Natural substrates and products: prephenate + L-glutamate <=> L-arogenate + 2-oxoglutarate (important step in biosynthesis of L-tyrosine and L-phenylalanine)
Substrates and products: 2-oxoglutarate + L-aspartate <=> L-glutamate + oxaloacetate; 2-oxoglutarate + L-glutamate <=> L-glutamate + 2-oxoglutarate; substrate specificity, no activity with 4-hydroxyphenylpyruvate, phenylpyruvate, and indolepyruvate using cosubstrate L-glutamate, no activity with 4-hydroxyphenylpyruvate, phenylpyruvate, and pyruvate using cosubstrate L-aspartate; oxaloacetate + L-aspartate <=> L-aspartate + oxaloacetate; oxaloacetate + L-glutamate <=> L-aspartate + 2-oxoglutarate; prephenate + L-aspartate <=> L-arogenate + oxaloacetate; prephenate + L-glutamate <=> L-arogenate + 2-oxoglutarate (optimal prephenate concentration is 0.5-1.0 mM); pyruvate + L-glutamate <=> L-alanine + 2-oxoglutarate
Cofactors: pyridoxal 5'-phosphate (required, stabilizes the enzyme)
Inhibitors (-): prephenate (substrate inhibition above 1 mM, antagonism by L-glutamate)
Specific activity: substrate specificity; 0.042 µmol/min/mg (crude enzyme extract, substrates prephenate and L-glutamate); 0.073 µmol/min/mg (partially purified enzyme, substrate pyruvate and L-glutamate); 0.077 µmol/min/mg (partially purified enzyme, substrate prephenate and L-aspartate); 0.118 µmol/min/mg (partially purified enzyme, substrate oxaloacetate and L-aspartate); 0.125 µmol/min/mg (partially purified enzyme, substrate oxaloacetate and L-glutamate); 0.156 µmol/min/mg (partially purified enzyme, substrate 2-oxoglutarate and L-aspartate); 0.157 µmol/min/mg (partially purified enzyme, substrate prephenate and L-glutamate); 0.251 µmol/min/mg (partially purified enzyme, substrate 2-oxoglutarate and L-glutamate)
Source tissue: cell culture (stable cell line ANS-1)
pH optimum: 8.25
Temperature optimum: 70 °C
Temperature range: 37-70 °C
Thermal stability: 70 °C (stable, at least for 17 min)
Stability: pyridoxal 5'-phosphate, EDTA, and glycerol stabilize, required for activity assay
Storage: in presence of pyridoxal 5'-phosphate, EDTA, glycerol, stable for at least one month
Purification: partially by ion exchange chromatography
Names used: AT-C; prephenate aminotransferase

Bonner, C.; Jensen, R. Prephenate aminotransferase (1987), Methods Enzymol., 142, 479-487.
Organisms: Corynebacterium glutamicum, Magnolia sp., Nicotiana sylvestris, Sorghum sp., Spinacia oleracea, [Brevibacterium] flavum, Hemerocallis hybrid cultivar, Lemna sp.
Protein: day lily [Hemerocallis hybrid cultivar]; duckweed [Lemna sp.]
Natural substrates and products: prephenate + L-glutamate <=> L-arogenate + 2-oxoglutarate [Spinacia oleracea, [Brevibacterium] flavum, Corynebacterium glutamicum, Nicotiana sylvestris, Sorghum sp., Magnolia sp., Lemna sp., Hemerocallis hybrid cultivar]
Substrates and products: 4-hydroxyphenylpyruvate + L-glutamate -> L-tyrosine + 2-oxoglutarate [Spinacia oleracea, [Brevibacterium] flavum, Corynebacterium glutamicum, Sorghum sp., Magnolia sp., Lemna sp., Hemerocallis hybrid cultivar]; 4-hydroxyphenylpyruvate + L-glutamate <=> L-tyrosine + 2-oxoglutarate (about 10% of the activity with prephenate) [Nicotiana sylvestris]; no activity with oxaloacetate, 2-ketoglutarate, or pyruvate with L-glutamate [Nicotiana sylvestris]; the substrate specificity of the enzyme in bacteria is less high than in plants [[Brevibacterium] flavum, Corynebacterium glutamicum]; phenylpyruvate + L-glutamate -> L-phenylalanine + 2-oxoglutarate [Spinacia oleracea, [Brevibacterium] flavum, Corynebacterium glutamicum, Sorghum sp., Magnolia sp., Lemna sp., Hemerocallis hybrid cultivar]; phenylpyruvate + L-glutamate <=> L-phenylalanine + 2-oxoglutarate (about 5% of the activity with prephenate) [Nicotiana sylvestris]; prephenate + L-aspartate <=> L-arogenate + oxaloacetate (about 50% of the activity with L-glutamate) [Nicotiana sylvestris]; prephenate + L-glutamate <=> L-arogenate + 2-oxoglutarate (prephenate is the preferred substrate; product: L-arogenate is cyclohexadienylic acid) [Spinacia oleracea, [Brevibacterium] flavum, Corynebacterium glutamicum, Sorghum sp., Magnolia sp., Lemna sp., Hemerocallis hybrid cultivar]; prephenate + L-glutamate <=> L-arogenate + 2-oxoglutarate (prephenate is the preferred substrate, optimal at low concentrations of about 1 mM; product: L-arogenate is cyclohexadienylic acid) [Nicotiana sylvestris]; pyruvate + L-glutamate <=> L-alanine + 2-oxoglutarate (about 20% of the activity with prephenate) [Nicotiana sylvestris]
Cofactors: pyridoxal 5'-phosphate [Spinacia oleracea, [Brevibacterium] flavum, Corynebacterium glutamicum, Sorghum sp., Magnolia sp., Lemna sp., Hemerocallis hybrid cultivar]; pyridoxal 5'-phosphate (tightly bound to the enzyme) [Nicotiana sylvestris]
Inhibitors (-): prephenate (substrate inhibition above 1 mM, 80% of maximal activity at 2 mM, 38% of maximal activity at 20 mM) [Nicotiana sylvestris]
Specific activity: different assay methods using L-glutamate or L-aspartate, development of coupled assay methods, overview [Nicotiana sylvestris]; 8.3 µmol/min/mg (purified enzyme) [Nicotiana sylvestris]
Source tissue: cell culture [Spinacia oleracea, [Brevibacterium] flavum, Corynebacterium glutamicum, Nicotiana sylvestris, Sorghum sp., Lemna sp., Hemerocallis hybrid cultivar]; leaf [Spinacia oleracea, [Brevibacterium] flavum, Corynebacterium glutamicum, Nicotiana sylvestris, Sorghum sp., Magnolia sp., Lemna sp., Hemerocallis hybrid cultivar]
Molecular weight: 88000 Da (gel filtration) [Nicotiana sylvestris]
pH optimum: 8-8.6 [Nicotiana sylvestris]
Temperature optimum: 37 °C (assay at) [Nicotiana sylvestris]
Temperature range: 25-70 °C [Nicotiana sylvestris]
Thermal stability: 70 °C (stable up to) [Spinacia oleracea, [Brevibacterium] flavum, Corynebacterium glutamicum, Sorghum sp., Magnolia sp., Lemna sp., Hemerocallis hybrid cultivar]; 70 °C (stable up to, 30 min) [Nicotiana sylvestris]
Stability: pyridoxal 5'-phosphate, EDTA, and glycerol stabilize, required for activity assay [Nicotiana sylvestris]
Storage: -80°C, purified enzyme is stable for at least 1 month, partially purified enzyme is stable for at least several months [Nicotiana sylvestris]
Purification: 252fold from cell culture by ammonium sulfate fractionation, heat treatment, affinity chromatography, and gel filtration [Nicotiana sylvestris]; to homogeneity [[Brevibacterium] flavum, Corynebacterium glutamicum]
Names used: prephenate aminotransferase [Spinacia oleracea, [Brevibacterium] flavum, Corynebacterium glutamicum, Nicotiana sylvestris, Sorghum sp., Magnolia sp., Lemna sp., Hemerocallis hybrid cultivar]

Siehl, D.L.; Connelly, J.A.; Conn, E.E. Tyrosine biosynthesis in Sorghum bicolor: characteristics of prephenate aminotransferase (1986), Z. Naturforsch. C, 41, 79-86.
Organisms: Sorghum bicolor x Sorghum sudanesis
Protein: hybrid
Natural substrates and products: prephenate + L-glutamate <=> L-arogenate + 2-oxoglutarate (important step in biosynthesis of L-tyrosine and L-phenylalanine)
Substrates and products: 4-hydroxyphenylpyruvate + L-glutamate <=> L-tyrosine + 2-oxoglutarate (10% of the activity with prephenate at 1.0 mM substrate concentration); oxaloacetate + L-glutamate <=> L-aspartate + 2-oxoglutarate (78% of the activity with prephenate at 1.0 mM substrate concentration); prephenate + L-aspartate <=> L-arogenate + oxaloacetate (20% of the activity with L-glutamate); prephenate + L-glutamate <=> L-arogenate + 2-oxoglutarate (enzyme shows high affinity and specificity for prephenate, similar reaction rate in both reaction directions); pyruvate + L-glutamate <=> L-alanine + 2-oxoglutarate (10% of the activity with prephenate at 1.0 mM substrate concentration)
Cofactors: pyridoxal 5'-phosphate
KM: 0.07 mM for prephenate (pH 8.0); 0.8 mM for L-arogenate (pH 8.0); 1.07 mM for L-glutamate (pH 8.0)
Specific activity: substrate specificity; partially purified enzyme, activity of prephenate aminotransferase as a function of the concentration of prephenate and glutamate
Source tissue: shoot (etiolated, 4-days-old)
pH optimum: 8
pH range: 6-10.5 (no activity below pH 6.0 and above pH 10.5)
Temperature optimum: 70 °C
pI: 5.2 (isoelectric focusing)
Thermal stability: 70 °C (95% remaining activity after 17 min)
Stability: pyridoxal 5'-phosphate, EDTA, and glycerol stabilize, required for activity assay
Purification: partially by ion exchange chromatography
Names used: prephenate aminotransferase; prephenate: glutamate aminotransferase

Graindorge, M.; Giustini, C.; Jacomin, A.C.; Kraut, A.; Curien, G.; Matringe, M. Identification of a plant gene encoding glutamate/aspartate-prephenate aminotransferase: the last homeless enzyme of aromatic amino acids biosynthesis (2010), FEBS Lett., 584, 4357-4360.
Organisms: Arabidopsis thaliana
Protein: PAT (Q9SIE1) (bifunctional aspartate aminotransferase and glutamate/aspartate-prephenate aminotransferase)
Substrates and products: L-arogenate + 2-oxoglutarate <=> prephenate + L-glutamate; no substrates: 4-hydroxyphenylpyruvate, phenylpyruvate; prephenate + L-glutamate <=> L-arogenate + 2-oxoglutarate
KM: 0.2 mM for 2-oxoglutarate (pH 8.0, 30°C); 5.6 mM for L-glutamate (pH 8.0, 30°C)
kcat: 200 s-1 for L-glutamate (pH 8.0, 30°C)
Specific activity: 28.2 µmol/min/mg (pH 8.0, 30°C)
Localisation: plastid
Subunits: x * 43000, SDS-PAGE
Molecular weight: 43000 Da (x * 43000, SDS-PAGE)
Cloning: expression in Escherichia coli
Names used: Pat; prephenate aminotransferase

Graindorge, M.; Giustini, C.; Kraut, A.; Moyet, L.; Curien, G.; Matringe, M. Three different classes of aminotransferases evolved prephenate aminotransferase functionality in arogenate-competent microorganisms (2014), J. Biol. Chem., 289, 3198-3208.
Organisms: Sinorhizobium meliloti, Streptomyces avermitilis, Streptomyces avermitilis DSM 46492, Synechocystis sp.
Protein: aatA (Q02635) (cf. EC 2.6.1.1) [Sinorhizobium meliloti]; aspB2 (Q82IK5) (cf. EC 2.6.1.17) [Streptomyces avermitilis, Streptomyces avermitilis DSM 46492]; ilvE (P54691) (cf. EC 2.6.1.42) [Synechocystis sp.]
Substrates and products: prephenate + L-glutamate -> L-arogenate + 2-oxoglutarate [Streptomyces avermitilis, Sinorhizobium meliloti, Synechocystis sp., Streptomyces avermitilis DSM 46492]; prephenate + N-succinyl-L-2,6-diaminoheptanedioate -> L-arogenate + N-succinyl-2-amino-6-oxoheptanedioate [Streptomyces avermitilis, Streptomyces avermitilis DSM 46492]
KM: 0.02 mM for prephenate (cosubstrate L-glutamate, pH 8.0, 30°C) [Streptomyces avermitilis]; 0.021 mM for prephenate (cosubstrate N-succinyl-L-2,6-diaminoheptanedioate, pH 8.0, 30°C) [Streptomyces avermitilis]; 0.1 mM for prephenate (pH 8.0, 30°C) [Sinorhizobium meliloti]; 0.13 mM for prephenate (pH 8.0, 30°C) [Synechocystis sp.]
kcat: 24 s-1 for prephenate (cosubstrate N-succinyl-L-2,6-diaminoheptanedioate, pH 8.0, 30°C) [Streptomyces avermitilis]; 43 s-1 for prephenate (pH 8.0, 30°C) [Sinorhizobium meliloti]; 54 s-1 for prephenate (cosubstrate L-glutamate, pH 8.0, 30°C) [Streptomyces avermitilis]; 60 s-1 for prephenate (pH 8.0, 30°C) [Synechocystis sp.]
Names used: aatA [Sinorhizobium meliloti]; aspartate aminotransferase A [Sinorhizobium meliloti]; AspB2 [Streptomyces avermitilis]; IlvE [Synechocystis sp.]

de la Torre, F.; El-Azaz, J.; Avila, C.; Canovas, F.M. Deciphering the role of aspartate and prephenate aminotransferase activities in plastid nitrogen metabolism (2014), Plant Physiol., 164, 92-104.
Organisms: Nicotiana benthamiana
Function: physiological function (suppression of prephenate aminotransferase leads to a severe reduction in growth and strong chlorosis symptoms. Prephenate aminotransferase silenced plants exhibit extremely reduced levels of asparagine and are greatly affected in their phenylalanine metabolism and lignin deposition. Prephenate aminotransferase suppression triggers a transcriptional reprogramming in plastid nitrogen metabolism. The enzyme is essential for plant growth and development)
Localisation: plastid

Giustini, C.; Graindorge, M.; Cobessi, D.; Crouzy, S.; Robin, A.; Curien, G.; Matringe, M. Tyrosine metabolism identification of a key residue in the acquisition of prephenate aminotransferase activity by 1beta aspartate aminotransferase (2019), FEBS J., 286, 2118-2134 .
Organisms: Arabidopsis thaliana, Sinorhizobium meliloti
Protein: PAT (Q9SIE1) [Arabidopsis thaliana]; aatA (Q02635) [Sinorhizobium meliloti]
Natural substrates and products: L-arogenate + 2-oxoglutarate <=> L-glutamate + prephenate [Arabidopsis thaliana, Sinorhizobium meliloti]
Substrates and products: L-glutamate + prephenate <=> L-arogenate + 2-oxoglutarate [Sinorhizobium meliloti]
Cofactors: pyridoxal 5'-phosphate [Arabidopsis thaliana, Sinorhizobium meliloti]
KM: Michaelis-Menten steady-state kinetics analysis [Sinorhizobium meliloti]
Function: malfunction (one PAT incompetent 1beta AAT mutant K12G from Rhizobium meliloti is detected (UniProt ID P58350)) [Sinorhizobium meliloti]; metabolism (the enzyme is involved in the tyrosine/phenylalanine biosynthesis pathway, overview) [Arabidopsis thaliana, Sinorhizobium meliloti]; modeling and molecular dynamic simulations. Identification of a molecular determinant of PAT activity in the flexible N-terminal loop of 1beta AAT. A Lys/Arg/Gln residue in position 12 (numbering according to Thermus thermophilus 1beta AAT), present only in PAT competent enzymes, can interact with the 4-hydroxyl group of the prephenate substrate, probably playing a central role in the acquisition of PAT activity by 1beta AAT. PAT enzyme structures comparisons, overview [Arabidopsis thaliana]; modeling and molecular dynamic simulations. Identification of a molecular determinant of PAT activity in the flexible N-terminal loop of 1beta AAT. A Lys/Arg/Gln residue in position 12 (numbering according to Thermus thermophilus 1beta AAT), present only in PAT competent enzymes, can interact with the 4-hydroxyl group of the prephenate substrate, probably playing a central role in the acquisition of PAT activity by 1beta AAT. PAT enzyme structures comparisons, overview. Lys12 plays a specific role in prephenate binding by PAT competent 1beta AAT [Sinorhizobium meliloti]
Variants: K12G (naturally occuring mutant, the incompetent PATs of Rhizobium meliloti (UniProt ID P58350) has a G instead of K12 and shows reduced PAT activity at prephenate concentrations up to 2.5 mM using a coupled assay method. The mutant shows reduced activity and altered kinetics compared to the wild-type) [Sinorhizobium meliloti]; site-directed mutagenesis, modeling, and molecular dynamics simulations reveal that K/R/Q12 residue (numbering according to Thermus thermophilus 1beta AAT) is a signature of the PAT function of 1beta AAT. It is present in the N-terminal flexible loop only in PAT competent 1beta-AAT and has a possible role in stabilizing prephenate by interacting with its 4-hydroxy group [Sinorhizobium meliloti]
pH optimum: 8 (assay at) [Sinorhizobium meliloti]
Temperature optimum: 30 °C (assay at) [Sinorhizobium meliloti]
Crystal structure: purified recombinant enzyme, crystallization from 0.1 M Na-citrate, pH 4.0, 11% PEG 4000, 20°C, X-ray diffraction structure determination and analysis at 1.7 A resolution [Arabidopsis thaliana]; purified recombinant enzyme, Rme-AAT/PAT crystals are obtained from 0.2 M ammonium formate, 19% PEG 3350, and Rme-AAT grow from 0.1 M Na acetate pH 4.5, 5% PEG 4000, protein concentration is 10 mg/ml, at 20°C, X-ray diffraction structure determination and analysis at 1.79-1.9 A resolution [Sinorhizobium meliloti]
Cloning: gene aat, recombinant expression in Escherichia coli strain BL21 (DE3) Rosetta2 [Arabidopsis thaliana]; gene aat, recombinant expression of wild-type and mutant enzymes in Escherichia coli strain BL21 (DE3) Rosetta2 [Sinorhizobium meliloti]
Names used: 1beta AAT [Arabidopsis thaliana, Sinorhizobium meliloti]; 1beta AAT prephenate aminotransferase [Arabidopsis thaliana, Sinorhizobium meliloti]; 1beta aspartate aminotransferase [Sinorhizobium meliloti]; aatA [Sinorhizobium meliloti]; aspartate/prephenate aminotransferase (UniProt) [Sinorhizobium meliloti]; Ath-PAT [Arabidopsis thaliana]; bifunctional aspartate aminotransferase and glutamate/aspartate-prephenate aminotransferase (UniProt) [Arabidopsis thaliana]; cf. EC 2.6.1.78 and EC 2.6.1.1 [Arabidopsis thaliana, Sinorhizobium meliloti]; Pat [Arabidopsis thaliana, Sinorhizobium meliloti]; Rme-AAT [Sinorhizobium meliloti]; Rme-AAT/PAT [Sinorhizobium meliloti]

Holland, C.K.; Berkovich, D.A.; Kohn, M.L.; Maeda, H.; Jez, J.M. Structural basis for substrate recognition and inhibition of prephenate aminotransferase from Arabidopsis (2018), Plant J., 94, 304-314 .
Organisms: Arabidopsis thaliana
Protein: PAT (Q9SIE1)
Reaction and mechanism: L-arogenate + 2-oxoglutarate = prephenate + L-glutamate (catalytic reaction mechanism, overview)
Natural substrates and products: L-arogenate + 2-oxoglutarate <=> L-glutamate + prephenate
Substrates and products: L-glutamate + prephenate <=> L-arogenate + 2-oxoglutarate
Cofactors: pyridoxal 5'-phosphate (PLP, dependent on, PLP is bound in the active site of each chain in the wild-type structure. In the AtPAT crystal structure, PLP is covalently linked to the epsilon-nitrogen of Lys306 to form the internal aldimine (i.e. Schiff base). Trp193 and Ile274 position the ring of PLP through pi-pi stacking and van der Waals interactions, respectively. The pyridine ring nitrogen of PLP forms a charge-charge interaction with the side chain of Asp272)
Inhibitors (-): cysteine (dokcing sturdy with wild-type and mutant enzymes)
IC50: 0.56 mM for cysteine (versus 2-oxoglutarate, pH 7.5, 25°C, recombinant wild-type enzyme); 0.75 mM for cysteine (versus prephenate, pH 7.5, 25°C, recombinant wild-type enzyme)
KM: steady-state kinetics analysis
Function: key residues, such as Glu108, are involved in both keto acid and amino acid substrate specificities and probably contribute to the evolution of PAT activity among class Ibeta AAT enzymes, ligand binding study, molecular mechanisms underlying recognition of keto acid and amino acid substrates, overview. Lys306 is the catalytic Lys in AtPAT
Variants: A168G (site-directed mutagenesis, altered substrate binding kinetics compared to wild-type); E108K (site-directed mutagenesis, altered substrate binding kinetics compared to wild-type); K169S (site-directed mutagenesis, inactive with aspartate and glutamate); K169V (site-directed mutagenesis, inactive with glutamate, altered substrate binding kinetics compared to wild-type); K306A (site-directed mutagenesis, structure comparison with wild-type, overview. The alanine substitution of Lys306 prevents Schiff base formation with the cofactor, inactive mutant); R445G (site-directed mutagenesis, inactive mutant); T84V (site-directed mutagenesis, altered substrate binding kinetics compared to wild-type); T84V/K169V (site-directed mutagenesis, altered substrate binding kinetics compared to wild-type)
Subunits: homodimer (AtPAT crystallizes as a homodimer. Each monomer of AtPAT consists of 15 alpha-helices and 9 beta-strands divided between two structural domains. The N-terminal domain (Lys115-Leu353) contains two sets of three a-helices surrounding six parallel and one anti-parallel beta-strand. Two additional alpha-helices in the PLP-binding pocket, as well as the a-helix connecting the N- and C-terminal domains, complete the N-terminal domain. The smaller C-terminal domain contains part of the N-terminal region (Ser71-Pro114) and residues Gly354 through Leu469, totaling five alpha-helices and two beta-strands. The N-terminal flexible loop (Ser71-Ser82) and features of the N-terminal domain form the dimer interface)
pH optimum: 7.5 (assay at)
Temperature optimum: 25 °C (assay at)
Crystal structure: AtPAT wild-type enzyme and K306A, T84V, and T84V/K169V mutant enzymes in complex with either 2-oxoglutarate or pyridoxamine 5'-phosphate and glutamate, X-ray diffraction structure determination and analysis at 1.4-3.0 A resolution, molecular replacement
Names used: AtPAT; bifunctional aspartate aminotransferase and glutamate/aspartate-prephenate aminotransferase (UniProt); class Ibeta AAT; cf. EC 2.6.1.78 and EC 2.6.1.1; Pat; prephenate aminotransferase